MNXR192243: D-Galactose:NAD+ 1-oxidoreductase

Reaction: NADH + H(+) + D-galactono-1,5-lactone = alpha-D-galactose + NAD(+)
Mass and charge balanced.
Compounds:
- NADH (MNXM10; chebi:57945), C21H27N7O14P2, charge -2, SMILES NC(=O)C1=CN([C@@H]2O[C@H](COP(=O)([O-])OP(=O)([O-])OC[C@H]3O[C@@H](N4C=NC5=C4N=CN=C5N)[C@H](O)[C@@H]3O)[C@@H](O)[C@H]2O)C=CC1
- H(+) (MNXM1; mnx:PROTON), H, charge 1, SMILES [H+]
- D-galactono-1,5-lactone (MNXM2655; chebi:15945), C6H10O6, charge 0, SMILES O=C1O[C@H](CO)[C@H](O)[C@H](O)[C@H]1O
- alpha-D-galactose (MNXM1364486; chebi:28061), C6H12O6, charge 0, SMILES OC[C@H]1O[C@H](O)[C@H](O)[C@@H](O)[C@H]1O
- NAD(+) (MNXM8; chebi:57540), C21H26N7O14P2, charge -1, SMILES NC(=O)C1=CC=C[N+]([C@@H]2O[C@H](COP(=O)([O-])OP(=O)([O-])OC[C@H]3O[C@@H](N4C=NC5=C4N=CN=C5N)[C@H](O)[C@@H]3O)[C@@H](O)[C@H]2O)=C1
EC numbers: 1.1.1.121 (aldose 1-dehydrogenase (NAD(+)))

The same reaction in each source database:
- ModelSEED rxn15743 (D-Galactose:NAD+ 1-oxidoreductase; R08544): NAD + alpha-D-Galactose = NADH + H+ + D-Galactono-1,5-lactone
